Pathway figure: Controlled AQP2 transcription in collecting  duct principal cells
Paper: NF-κB Modulates Aquaporin-2 Transcription in Renal Collecting Duct  Principal Cells. Udo Hasler, et al. J Biol Chem. 2008 Oct 17;283(42):28095-28105. PMC2568939, FIGURE 8
Automatic matches of the figure's words to Homo sapiens gene names (unchecked): CREB1, CREB3L3, CREB3, PRKACG, PRKAR1B, PRKAR2B, ATF1, FOSB, PRKAR2A, CREB3L2, PRKACB, PRKACA, AQP2, FOSL1, CREB3L1, CREB3L4, PRKAR1A, JUND, CREB5, IRF6, JUNB, NFAT5, CREM, FOS, FOSL2, JUN, ATF2

Caption: Schematic illustration of controlled AQP2 transcription in collecting duct principal cells. By binding to cis elements of the AQP2 promoter cAMP CREB and AP-1 (c-Fos/c-Jun) enhance AQP2 transcriptional activity in response to protein kinase A-mediated vasopressin (VP) stimulation. By binding to the TonE element(s) of the AQP2 promoter, TonEBP positively regulates AQP2 transcription under both base-line conditions and in response to hypertonicity. Positive AQP2 transcriptional regulation mediated by both CREB/AP-1 and TonEBP is repressed after activation of the NF-κB pathway in response to either LPS stimulation, characteristic of inflammatory diseases, or hypertonicity. This event is mediated by p65 release from and increased p50 and p52 binding to κB elements of the AQP2 promoter. Although AQP2 transcriptional activity is maintained at low levels under iso-osmotic conditions in the absence or presence of VP, the repressive effect of NF-κB is superseded by increased TonEBP activity after longer periods of hypertonic stimulation. PKA, protein kinase A.
